# The EH Domain-containing Protein 1 (ETMP1) Family (TC 1.F.3)

Transporter Classification Database family. Class 1: Channels/Pores; subclass 1.F: Vesicle Fusion Pores.

The EH Domain-containing Protein 1 (ETMP1) Family ETMP1 is an ATP- and membrane-binding protein that controls membrane reorganization and tubulation upon ATP hydrolysis. In vitro, it causes vesiculation of endocytic membranes (Cai et al. 2013). It acts in early endocytic membrane fusion and membrane trafficking of recycling endosomes (Rahajeng et al. 2010). Lipid and ion transport, mitosome fission, and quality control are potential processes that are mediated by the ETMP1-EHD1-tethered mitosome-endosome contact site in E. histolytica (Santos et al. 2022).